Lysophospholipid (cpd12849) in ModelSEED biochemistry

formula C4H6O7PR2, charge -1, mass 199.0; SMILES *OP(=O)([O-])OCC(O)COC(*)=O

KEGG C06254

Formed in:
- H2O + Lecithin <=> Arachidonate + Lysophospholipid (rxn05967, EC 3.1.1.4)
- 1,2-Diacyl-sn-glycerol + Phospholipid <=> Triglyceride + Lysophospholipid (rxn06901, EC 2.3.1.158)
- Phospholipid + 1,2-Diacyl-sn-glycerol <=> Triglyceride + Lysophospholipid (rxn39497)